Lapatinib
organism not stated, Comparative Toxicogenomics Database, MeSH D000077341

Lapatinib results in decreased activity of protein:
- EGFR, ERBB2 (PMID 16091755)

Lapatinib results in decreased phosphorylation of protein:
- ERBB3 (PMID 19509167)

Interactions in context:
- [Lapatinib results in decreased activity of EGFR protein] which results in decreased susceptibility to EGF protein (PMID 21794976)

Effects on cell and tissue processes:
- [Lapatinib metabolite results in increased cellular response to UV] which results in increased cellular response to DNA damage stimulus (PMID 32815004)
- [Lapatinib results in increased cellular response to UV] which results in increased cellular response to DNA damage stimulus (PMID 32815004)
